CodY regulon
Staphylococcus saprophyticus subsp. saprophyticus ATCC 15305, RegPrecise 3

Biological process: Amino acid metabolism
Effector: Branched-chain amino acids
Regulator family: CodY
Regulator locus tag: SSP1513
Regulog: CodY - Staphylococcaceae
Regulator type: Transcription factor
Regulation mode: repressor
Size: 105 genes in 50 operons
Method: comparative genomics reconstruction; positions are relative to the first gene's start codon

Regulated operons:
Operon aur
  Site: ATAATTCAAAATAAT at -104 (score 4.3)
  aur (SSP1542): zinc metalloproteinase aureolysin
Operon artQ-artQ-artM
  Site: ATTATATTGAATATT at -63 (score 4.2)
  artQ (SSP0936): Arginine ABC transport system ArtQ
  artQ (SSP0937): Arginine ABC transport system ArtQ
  artM (SSP0938): Arginine ABC transport system ATP-binding protein ArtM
Operon aroC-aroB-aroA-SA1296-SA1295-SA1294-SA1293
  Site: ATTTTTATGAATATT at -113 (score 4.6)
  aroC (SSP1278): chorismate synthase
  aroB (SSP1279): 3-dehydroquinate synthase
  aroA (SSP1280): 5-enolpyruvylshikimate-3-phosphate synthase
  SA1296 (SSP1281): hypothetical protein
  SA1295 (SSP1282): hypothetical protein
  SA1294 (SSP1283): hypothetical protein
  SA1293 (SSP1284): hypothetical protein
Operon acuA-acuC
  Site: AATTTTCAAAATAAT at -119 (score 4.9)
  acuA (SSP1029): acetoin utilization protein
  acuC (SSP1028): acetoin utilization protein
Operon acsA
  Site: ATTATTTTGAAAATT at -75 (score 4.9)
  acsA (SSP1030): acetyl-CoA synthetase
Operon yxjH
  Site: ATTTTTCTGAAAATT at -38 (score 5.1)
  yxjH (SSP2052): putative methionine synthase II
Operon yocS
  Sites: AAAAATTAGAATATT at -90 (score 4.5); AATATTTAGAAAATT at -81 (score 5.2)
  yocS (SSP0585): Uncharacterized sodium-dependent transporter yocS
Operon tyrA
  Site: ACTATTCTGAAAATT at -36 (score 4.8)
  tyrA (SSP1387): prephenate dehydrogenase
Operon tppB
  Sites: AAATAACAGAATATT at -118 (score 4.1); AATATTCTCAATATT at -109 (score 4.6)
  tppB (SSP1991): di-tripepride ABC transporter
Operon thrA
  Site: AATTTTCTGATTTTT at -35 (score 4.7)
  thrA (SSP1439): aspartokinase III
Operon tcyP
  Site: AATTATCAGAAAATA at -138 (score 4.6)
  tcyP (SSP2329): L-cystine uptake protein tcyP
Operon sodA
  Site: AATTTTTAAAATTGT at -182 (score 4.2)
  sodA (SSP1203): superoxide dismutase SodA
Operon SA2396
  Sites: AATTTTCTGAATATT at -98 (score 5.3); AATATTTAGATATAT at -89 (score 4.3)
  SA2396 (SSP0274): putative amino acid transporter
Operon SA2357
  Sites: AATATTCTGAAAATT at -65 (score 5.3); AAAATTAAGAAAATA at -56 (score 4.2)
  SA2357 (SSP0292): putative regulatory protein
Operon SA2261
  Site: TATTTTCAGAATATT at -75 (score 4.9)
  SA2261 (SSP0435): putative p-aminobenzoyl-glutamate transporter
Operon SA2260
  Site: AATATTCTGAAAATA at -165 (score 4.9)
  SA2260 (SSP0436): putative short chain dehydrogenase
Operon SA2109
  Sites: AATTGTTTAAATTTT at -88 (score 4.4); AATTTTTTGAATTTA at -79 (score 4.4)
  SA2109 (SSP0591): probable amino-acid or metabolite transporter
Operon SA1544-serA
  Site: TATTTTCTGAAAATT at -55 (score 4.9)
  SA1544 (SSP1040): putative phosphoserine transaminase
  serA (SSP1039): D-3-phosphoglycerate dehydrogenase
Operon SA1364
  Site: AATATTTTGATAAAT at -67 (score 4.6)
  SA1364 (SSP1221): putative sulfurtransferase
Operon SA1363
  Site: ATTTATCAAAATATT at -121 (score 4.6)
  SA1363 (SSP1222): Lipoate-protein ligase A
Operon SA0883
  Sites: AATTTTTATAAATTT at -174 (score 4.5); AAAAGTCTGAATATT at -80 (score 4.6)
  SA0883 (SSP1756): hypothetical protein
Operon SA0626
  Site: AATTTTCAGAAAAAT at -190 (score 5.1)
  SA0626 (SSP2051): hypothetical protein
Operon SA0601
  Site: AAATTTCAGAATTTT at -166 (score 4.8)
  SA0601 (SSP2074): hypothetical protein
Operon SA0367
  Site: AATAATTTAACTATT at -193 (score 4.3)
  SA0367 (SSP2331): putative NADPH-flavin oxidoreductase
Operon SA0348
  Site: ACTTATCTGAAAATT at -127 (score 4.6)
  SA0348 (SSP2412): putative transcriptional regulator
Operon SA0165
  Site: ATTTATCAGAAAATT at -99 (score 4.8)
  SA0165 (SSP0460): hypothetical protein
Operon rocC
  Site: AATATTTAAACATTT at -111 (score 4.4)
  rocC (SSP1433): amino acid permease
Operon pycA
  Sites: ACTTTTTAGAAAATT at -38 (score 4.7); AAAATTCAAAATTTA at -29 (score 4.1)
  pycA (SSP1675): pyruvate carboxylase
Operon oppB-oppC-oppD-oppF-oppA
  Site: ATATTTCTGAATATT at -56 (score 4.8)
  oppB (SSP1794): oligopeptide ABC transporter permease protein OppB
  oppC (SSP1793): oligopeptide ABC transporter permease protein OppC
  oppD (SSP1792): oligopeptide ABC transporter ATP-binding protein OppD
  oppF (SSP1791): oligopeptide ABC transporter ATP-binding protein OppF
  oppA (SSP1790): oligopeptide ABC transporter OppA oligopeptide-binding protein
Operon mtnE-ddh2
  Site: AATATTCTGATAAAA at -203 (score 4.3)
  mtnE (SSP0294): transaminase MtnE involved in methionine biosynthesis via salvage pathway
  ddh2 (SSP0295): D-lactate dehydrogenase
Operon metX
  Sites: AATAATTAGAAAATT at -230 (score 4.8); AAAATTATGATATTT at -221 (score 4)
  metX (SSP0012): homoserine-o-acetyltransferase
Operon metN-metP-metQ
  Sites: ATTTGTTAGAAAATT at -274 (score 4.6); AAAATTTAAAATAAT at -265 (score 4.4)
  metN (SSP1866): Methionine ABC transporter, ATP-binding protein
  metP (SSP1865): Methionine ABC transporter, permease protein
  metQ (SSP1864): Methionine ABC transporter, methionine-binding lipoprotein
Operon metI-metC-metF-metE-mdh
  Site: AATTTTCAGATAAGT at -502 (score 4.6)
  metI (SSP2413): cystathionine gamma-synthase
  metC (SSP2414): cystathionine beta-lyase
  metF (SSP2415): 5,10-methylenetetrahydrofolate reductase protein
  metE (SSP2416): 5-methyltetrahydropteroyltriglutamate-homocysteine methyltransferase
  mdh (SSP2417): hypothetical metal-dependent hydrolase
Operon lysC-asd-dapA-dapB-dapD
  Sites: ATTTTTCAGTAAATT at -350 (score 4.5); TAAATTTAAAAAATT at -341 (score 4.3)
  lysC (SSP1357): aspartokinase II
  asd (SSP1356): aspartate semialdehyde dehydrogenase
  dapA (SSP1355): dihydrodipicolinate synthase
  dapB (SSP1354): dihydrodipicolinate reductase
  dapD (SSP1353): tetrahydrodipicolinate acetyltransferase
Operon katA
  Site: AAATGTTTAAATATT at -129 (score 4.4)
  katA (SSP1432): catalase
Operon ilvE
  Site: AATTTTTTGAAAATT at -86 (score 5.2)
  ilvE (SSP2163): branched-chain amino acid aminotroansferase
Operon ilvD-ilvB-ilvH-ilvC-leuA-leuB-leuC-leuD-ilvA
  Sites: AATTGACAGAAAAAT at -323 (score 4.2); ATTTATCAAATTTTT at -266 (score 4); AATTTTTAGATATTT at -258 (score 4.7); ATATTTCAAACAAAT at -249 (score 4.1)
  ilvD (SSP0825): dihydroxy-acid dehydratase
  ilvB (SSP0824): acetolactate synthase large subunit
  ilvH (SSP0823): acetolactate synthase small subunit
  ilvC (SSP0822): alpha-keto-beta-hydroxylacil reductoisomerase
  leuA (SSP0821): 2-isopropylmalate synthase
  leuB (SSP0820): 3-isopropylmalate dehydrogenase
  leuC (SSP0819): 3-isopropylmalate dehydratase large subunit
  leuD (SSP0818): 3-isopropylmalate dehydratase small subunit
  ilvA (SSP0817): thereonine dehydratase
Operon hom-thrC-thrB-SA1167
  Site: AAAAATCAGAAAATT at -168 (score 4.7)
  hom (SSP1438): homoserine dehydrogenase
  thrC (SSP1437): threonine synthase
  thrB (SSP1436): homoserine kinase
  SA1167 (SSP1435): putative hydrolase of the HAD superfamily
Operon hmrA-SA1934
  Sites: TATTTTTATAAATTT at -190 (score 4.1); AAATTTCAGAAAATG at -181 (score 4.6)
  hmrA (SSP0752): N-acyl-L-amino acid amidohydrolase
  SA1934 (SSP0753): hypothetical protein
Operon hisZ-hisG-hisD-hisC-hisB-hisH-hisA-hisF-hisI
  Site: CATTTTCAGAATATT at -109 (score 4.8)
  hisZ (SSP0431): ATP phosphoribosyltransferase regulatory subunit
  hisG (SSP0430): ATP phosphoribosyltransferase
  hisD (SSP0429): histidinol dehydrogenase
  hisC (SSP0428): histidinol-phosphate aminotransferase
  hisB (SSP0427): imidazoleglycerol-phosphate dehydratase
  hisH (SSP0426): imidazole glycerol phosphate synthase glutamine amidotransferase subunit
  hisA (SSP0425): phosphoribosylformimino-5-aminoimidazole carboxamide ribotide isomerase
  hisF (SSP0424): imidazoleglycerol-phosphate synthase
  hisI (SSP0423): histidine biosynthesis bifunctional protein HisIE
Operon gltC
  Site: AAAATTCTGAAAATT at -118 (score 5)
  gltC (SSP2285): transcription activator of glutamate synthase operon
Operon gltB-gltD
  Site: AATTTTCAGAATTTT at -34 (score 5)
  gltB (SSP2284): glutamate synthase large subunit
  gltD (SSP2283): NADPH-dependent glutamate synthase beta subunit
Operon glnR-glnA
  Sites: ATTTTTTTGAATAAA at -179 (score 4.2); AATTTTCTAATAATT at -157 (score 4.9); ATTAATCTGATTATT at -56 (score 4.4)
  glnR (SSP1452): HTH-type transcriptional regulator GlnR
  glnA (SSP1451): glutamine synthetase
Operon gabT
  Site: ATTTTTCAGAATATA at -218 (score 4.6)
  gabT (SSP0353): 4-aminobutyrate aminotransferase
Operon cysH
  Site: TATTTTCAAATAATT at -80 (score 4.5)
  cysH (SSP2409): 3'-phosphoadenosine 5'-phosphosulfate sulfotransferase
Operon cysD
  Sites: AATTATCAGAAAATT at -41 (score 5.1); AAAATTTAGAAATTA at -32 (score 4.2)
  cysD (SSP0251): O-acetylhomoserine sulfhydrylase
Operon comK
  Sites: AATATTCAGACTTTT at -186 (score 4.6); AAATTTATAAAAATT at -92 (score 4.5)
  comK (SSP1755): competence transcription factor
Operon capA-capB-capC-capD-SSP0064-SSP0065-SSP0066-SSP0067-SSP0068
  Site: CATATTTAAAAAATT at -125 (score 4.5)
  capA (SSP0060): capsular polysaccharide synthesis enzyme Cap5A
  capB (SSP0061): capsular polysaccharide synthesis enzyme Cap5B
  capC (SSP0062): capsular polysaccharide synthesis enzyme Cap8C
  capD (SSP0063): capsular polysaccharide synthesis enzyme Cap5D
  SSP0064: putative glycosyl transferase
  SSP0065: putative glycosyl transferase
  SSP0066: capsular polysaccharide synthesis protein
  SSP0067: putative glycosyl transferase
  SSP0068: putative UDP-glucose 6-dehydrogenase
Operon brnQ2
  Sites: AATACTTTAAATATT at -112 (score 4.3); AATATTATAAATTAT at -103 (score 4.1); AATTATCTGACATTT at -94 (score 4.5)
  brnQ2 (SSP2299): branched-chain amino acid transport system
Operon braB
  Sites: ATATTTTTAAATATT at -95 (score 4.5); AATATTCTGAAATTT at -86 (score 5)
  braB (SSP1343): branched-chain amino acid transport system
